Organism: Ciona intestinalis (Transparent sea squirt) (Ascidia intestinalis)

Member: Cholesterol 7-desaturase nvd 1, gene nvd-Ci-1, UniProt F7J186, EC 1.14.19.21
  cholesterol + NADPH + O2 + H(+) => 7-dehydrocholesterol + NADP(+) + 2 H2O [RHEA:45024] PMID:21632547
  cholesterol + NADH + O2 + H(+) => 7-dehydrocholesterol + NAD(+) + 2 H2O [RHEA:51644] PMID:21632547
  Cofactors: [2Fe-2S] cluster
  Location: Membrane; Single-pass membrane protein
  Function: Catalyzes the production of 7-dehydrocholesterol (7-DHC or cholesta-5,7-dien-3beta-ol) by inserting a double bond (desaturating) at the C7-C8 single bond of cholesterol. Essential regulator of steroid biosynthesis as this reaction is the first step in the synthesis of the steroid hormone Delta(7)-dafachronic acid.
  Evidence for the pathway: curator inference (PMID:21632547)
Member: Cholesterol 7-desaturase nvd 2, gene nvd-Ci-2, UniProt F7J187, EC 1.14.19.21
  cholesterol + NADPH + O2 + H(+) => 7-dehydrocholesterol + NADP(+) + 2 H2O [RHEA:45024] PMID:21632547
  cholesterol + NADH + O2 + H(+) => 7-dehydrocholesterol + NAD(+) + 2 H2O [RHEA:51644] PMID:21632547
  Cofactors: [2Fe-2S] cluster
  Location: Membrane; Multi-pass membrane protein
  Evidence for the pathway: curator inference (PMID:21632547)

Pathway: dafachronic acid biosynthesis (steroid hormone biosynthesis) in Ciona intestinalis (Transparent sea squirt) (Ascidia intestinalis).
